4-nonylphenol
Hemiculter leucisculus, Comparative Toxicogenomics Database, MeSH C041594

Effects on cell and tissue processes:
- [Water Pollutants, Chemical results in increased xenobiotic transport] which results in increased uptake of 4-nonylphenol, in Muscle, Skeletal (PMID 30172116)
